Sugar metabolism pathway components and corresponding heat-map expression profiles of sugar-related genes in 6-BA treated buds of ‘Nagafu No.2’ apple
Transcriptomic analysis reveals the regulatory module of apple (Malus × domestica) floral transition in response to 6-BA. Youmei Li, et al. BMC Plant Biol. 2019;19:93. PMC6402183, F7

a Sugar metabolism pathway components and corresponding heat-map expression profiles of sugar-related genes in 6-BA treated buds of ‘Nagafu No.2’ apple. b Changes in the levels of sucrose, fructose, glucose, and starch 6-BA treated and control buds of ‘Nagafu No. 2’ apple during floral transition. c Heat-map expression profiles of flowering DEGs in 6-BA treated buds of ‘Nagafu No.2’ apple. Bars represent the standard error (n = 3). * represented significant difference at 0.05 levels

Text mining of the figure suggests these Homo sapiens genes: GNAO1, FOSL1, GAST, GNAI2, GNAI1, GNAI3, OLFM1, FOXD3, AMY2A, JUND, SECISBP2, MYCBP, TPSAB1, TREH, JUN, SEPHS2, FOSB, FOSL2, GNAT1, JUNB, GNAT3, GNAT2, FOS, GNAZ
